Solanidine (cpd03952) in ModelSEED biochemistry

formula C27H44NO, charge 1, mass 397.0; SMILES C[C@H]1CC[C@@H]2[C@@H](C)[C@H]3[C@H](C[C@H]4[C@@H]5CC=C6C[C@@H](O)CC[C@]6(C)[C@H]5CC[C@]34C)[NH+]2C1; InChIKey JVKYZPBMZPJNAJ-OQFNDJACSA-O

Synonyms: (3beta)-solanid-5-en-3-ol; 3-beta-Solanid-5-en-3-ol; 3beta-hydroxysolanid-5-en-28-ium; Solanid-5-en-3beta-ol; Solatubine; solanid-5-en-3beta-ol; solanidin; solanidine cation

KEGG C06543; MetaCyc CPD-9217; ChEBI 166996

Consumed in:
- Solanidine => 26-Hydroxycholesterol (rxn12151)
- UDP-galactose + Solanidine <=> UDP + H+ + beta-D-Galactopyranoside, (3beta)-solanid-5-en-3-yl (rxn25204, EC 2.4.1.-)
- Solanidine + UDP-GLUCOSE <=> UDP + H+ + beta-D-Glucopyranoside, (3beta)-solanid-5-en-3-yl (rxn25208, EC 2.4.1.-)
- UDP-glucose + Solanidine <=> UDP + H+ + beta-D-Glucopyranoside, (3beta)-solanid-5-en-3-yl (rxn37376, EC 2.4.1.-)
- Solanidine + UDP-D-galactopyranose <=> UDP + H+ + beta-D-Galactopyranoside, (3beta)-solanid-5-en-3-yl (rxn47992)
- NAD + Solanidine <=> NADH + H+ + solanid-4-en-3-one (rxn58137)